Reaction: adenosine 3',5'-bisphosphate + H(+) + cyclosporin A sulfate = 3'-phosphoadenylyl sulfate + cyclosporin A
Mass and charge balanced.

The same reaction in each source database:
- BiGG: H+ + Adenosine 3',5'-bisphosphate + Cyclosporine-sulphate = 3'-Phosphoadenylyl sulfate + Cyclosporine
- VMH: Phosphoadenosine phosphosulfate + cyclosporine => h + adenosine 3,5-bismonophosphate(4-) + cyclosporine-sulphate

Names: Conjugation of cyclosporine with sulphate for excretion in hepatocytes

Source identifiers: BiGG CSASULPhc, VMH CSASULPhc
MetaNetX MNXR155387
